HVG1 (SGD:S000000841)
Organism: Saccharomyces cerevisiae S288C
Type: Gene Ontology causal activity model

Annotated activities:
- HVG1 has no recorded molecular function [no data found: GO_REF:0000015]
- HVG1 has no recorded biological process [no data found: GO_REF:0000015]
Other statements:
- HVG1 (located in endoplasmic reticulum) [high throughput direct assay: PMID 26928762]